MNXR176573: octanoyl:GcvH transferase

Reaction: Octanoyl-ACP + [glycine cleavage system lipoyl-carrier protein]-L-lysine = ACP + a [glycine-cleavage complex H protein] N6-octanoyl-L-lysine
Not balanced or not checked.
Compounds:
- Octanoyl-ACP (MNXM728540; seedM:cpd11470)
- [glycine cleavage system lipoyl-carrier protein]-L-lysine (MNXM97327; metacycM:Gcv-H), C6H13N2O*2, charge 1, SMILES [*]N[C@@H](CCCC[NH3+])C([*])=O
- ACP (MNXM740696; seedM:cpd11493)
- a [glycine-cleavage complex H protein] N6-octanoyl-L-lysine (MNXM97429; metacycM:Octanoylated-Gcv-H), C14H26N2O2*2, charge 0, SMILES [*]N[C@@H](CCCCNC(=O)CCCCCCC)C([*])=O
EC numbers: 2.3.1.181 (lipoyl(octanoyl) transferase)

The same reaction in each source database:
- ModelSEED rxn23336 (octanoyl:GcvH transferase; RXN-13037.c): Octanoyl-ACP + Gcv-H = H+ + ACP + Octanoylated-Gcv-H
